Network analysis and experimental pharmacology study explore the protective effects of Isoliquiritigenin on 5-fluorouracil-Induced intestinal mucositis
Network analysis and experimental pharmacology study explore the protective effects of Isoliquiritigenin on 5-fluorouracil-Induced intestinal mucositis. Yi-fan Liao, et al. Front Pharmacol. 2022;13:1014160. PMC9582754, F9

NF-κB and TNF signaling pathway.
